MNXR137395: Acyl-[acyl-carrier-protein] transporter, mitochondrial

Reaction: stearoyl-ACP [side 1] = stearoyl-ACP [side 2]
Mass and charge balanced. Transport between compartments.
Compounds:
- stearoyl-ACP (MNXM7785; seedM:cpd16828)

The same reaction in each source database:
- ModelSEED rxn13158 (Acyl-[acyl-carrier-protein] transporter, mitochondrial; UAcyl_8_2): stearoyl-ACP [outside] = stearoyl-ACP [inside]
